# LAMP1
Type: protein
Organism: Homo sapiens
Identifier: P11279
Protein name: Lysosome-associated membrane glycoprotein 1

Curated causal relations that act on it:
1. ACSS2 (Acetyl-coenzyme A synthetase, cytoplasmic) increases the expression of LAMP1 by transcriptional regulation.
  Evidence (PMID 28552616): Nucleus-Translocated ACSS2 Promotes Gene Transcription for Lysosomal Biogenesis and Autophagy A chromatin immunoprecipitation (ChIP) assay with antibodies against TFEB or ACSS2 demonstrated that glucose deprivation results in the binding of TFEB (Figure 3D) and ACSS2 (Figure 3E) to the promoter regions of CTSA, GBA, GUSB, and LAMP1 These results indicated that TFEB and ACSS2 are mutually required for their binding to the promoter regions of lysosomal genes. In line with these findings, glucose deprivation induced mRNA (Figure 3F) and protein (Figure 3G) expression for these lysosomal genes, which was largely abrogated by knockin of ACSS2 mutants
2. TFE3 (Transcription factor E3) increases the expression of LAMP1 by transcriptional regulation (indirect).
  Evidence (PMID 24448649): Overexpression of TFE3 in ARPE-19 cells increased the mRNA abundance of 16 of the 17 genes tested, including those encoding several subunits of the v-ATPase (ATP6V0B1, ATP6V0D1, ATP6V0D2, and ATP6V1C1), lysosomal transmembrane proteins (CD63, CLCN7, CLCN3, LAMP1, and MCOLN1), and lysosomal hydrolases (GAA, GBA, GLA, CTSA, CTSD, CTSF, CTSS, and HEXA) (Fig. 5A). Western blotting confirmed the increase in several lysosomal proteins including LAMP1, RagC (encoded by RRAGC), cathepsin D (encoded by CTSD), and ATP6V1C1 in TFE3-overexpressing cells (fig. S5A).
3. TFEB (Transcription factor EB) increases the expression of LAMP1 by transcriptional regulation.
  Evidence (PMID 19556463; Figure 1): Under aberrant lysosomal storage conditions, TFEB translocated from the cytoplasm to the nucleus, resulting in the activation of its target genes. Expression analysis of lysosomal genes after TFEB overexpression and silencing. Blue bars show the fold change of the mRNA levels of lysosomal genes in TFEB- versus pcDNA3-transfected cells.
  Evidence (PMID 28552616): Nucleus-Translocated ACSS2 Promotes Gene Transcription for Lysosomal Biogenesis and Autophagy A chromatin immunoprecipitation (ChIP) assay with antibodies against TFEB or ACSS2 demonstrated that glucose deprivation results in the binding of TFEB (Figure 3D) and ACSS2 (Figure 3E) to the promoter regions of CTSA, GBA, GUSB, and LAMP1 These results indicated that TFEB and ACSS2 are mutually required for their binding to the promoter regions of lysosomal genes. In line with these findings, glucose deprivation induced mRNA (Figure 3F) and protein (Figure 3G) expression for these lysosomal genes, which was largely abrogated by knockin of ACSS2 mutants